# hsa-miR-140-3p

Organism: Homo sapiens
Source: DIANA-TarBase

Experimentally supported targets (133):
ABHD2 ABL1 AKAP13 AKAP5 ALDH7A1 ALKBH5 ANGEL1 APBB2 ARPC5 ATP1B1 ATP6AP2 BCL7A BNC1 BOD1L1 BRD4 C11orf24 CA12 CAMK2D CBL CCDC15 CCN3 CCND1 CD38 CD47 CDK16
CEMIP CLN6 COL4A1 DAPK1 DCAF10 DCN DDX3X DENR DICER1 DZIP1 ECI2 EIF3F FAM222B FAM91A1 FBF1 FGF5 G3BP1 HBP1 HERC3 HHATL HLA-B HLA-E IFT122 IGF2BP1 IGFBP4
IMMP2L INPP5F IPO9 IRF4 JAK1 KCTD11 KIAA1586 KMT2D LBR LPAR1 LUZP1 MAP1B MAP6 MCTP2 MED13 MGAT2 MRFAP1 MTUS1 MYB MYL12A NDRG4 NMNAT2 NOP9 NR3C1 NRIP1
OPHN1 ORMDL3 PAFAH1B1 PAPSS2 PAX6 PDHX PDS5B PLAA PMAIP1 PNP PPARA PPFIA2 PRKG1 PRRC1 PTEN PTPN1 PTPN14 PTPN4 RAB11A RDX RGMB RHOA RLF RNF10 RPL11
RPL15 SAMD8 SEC61A1 SERINC1 SGK1 SLC11A2 SLC9A6 SMIM14 SON SPEN SRSF5 STEAP3 SYCN TM9SF2 TMBIM1 TMEM178B TNPO1 TNRC6A TRAPPC4 TTBK2 TTN UBQLN1 UBR4 VWDE WDFY1
XRCC5 YRDC YWHAB ZBTB21 ZDHHC17 ZFP36 ZNF112 ZNF85
